basolateral cell membrane
Organism: Homo sapiens
Source: LOCATE, locational category of intercellular communication
Parent category: plasma membrane

Members (32):
1. ABCC6, AJAP1, AQP3, AQP4, ASGR1, ASGR2, ATP5F1B, CD44, CD58, CDH1, CDH2, CDH5, CHRM3, EGFR, HEPH, HTR1A, IL6R, KATNAL2, KCNJ15, KCNJ4, M6PR, MAP4K2, MOG, PDXDC1, SLC10A1, SLC12A2, SLC14A2, SLC22A2, SLC38A4, SLC4A4, SLC7A10, SLCO1B1